Organism: Homo sapiens

Regulation collected from pathway and interaction resources:
- AR (Androgen receptor) regulates transcription of [this gene product] [HTRIdb; PMID 20610535]

Intercellular roles and location: intracellular

Target: CIMIP2B
Identifier: A8MTA8
Protein name: Ciliary microtubule inner protein 2B